Causal activity model. Organism: Danio rerio.

1. activity of furina [mutant phenotype: PMID 37105924]
   part of: melanin biosynthetic process [PMID 37105924]

2. activity of furina [mutant phenotype: PMID 37105924]
   part of: melanocyte migration [PMID 37105924]

Gene products: furina

Model: melanogenesis enabled by furina Drer